XMP biosynthesis via salvage pathway in Azotobacter vinelandii (strain DJ / ATCC BAA-1303)

Class: Purine metabolism

Sub-pathway: XMP from xanthine
Step 1 of 1: Xanthine phosphoribosyltransferase, gene xpt (Avin_47930), UniProt C1DJZ2, EC 2.4.2.22
  XMP + diphosphate = xanthine + 5-phospho-alpha-D-ribose 1-diphosphate [RHEA:10800]
  Location: Cytoplasm
  Evidence for the pathway: by sequence model
